TAF5L: pathway-derived functional interactions
Reactome functional interaction network. Organism: Homo sapiens.

TAF5L is acted on by [expression control] MYC, SIN3A, ZNF263.
TAF5L is functionally linked, without direction, to [same complex] ATXN7, ATXN7L3, ENY2, KAT2A, SAP130, SGF29, SUPT20H, SUPT3H, SUPT7L, TADA1, TADA2B, TADA3, TAF10, TAF12, TAF6L, TAF9, TRRAP, USP22.